PABPC1L (poly(A) binding protein cytoplasmic 1 like)
Homo sapiens, CollecTRI2

Regulator class: candidate transcription cofactor
Content: signed links from curated resources and from text mining of abstracts (ExTRI2); counts in brackets are statements of an increase or a decrease

Activated targets (8):
- AREG (amphiregulin): ExTRI2; PMID 22621333
- BTC (betacellulin): ExTRI2; PMID 22621333
- TNFAIP6 (TNF alpha induced protein 6): ExTRI2; PMID 22621333
- AKT1 (AKT serine/threonine kinase 1): ExTRI2; PMID 30867782
- CDH1 (cadherin 1): ExTRI2; PMID 28203794
- PTGS2 (prostaglandin-endoperoxide synthase 2): ExTRI2; PMID 22621333
- EREG (epiregulin): ExTRI2; PMID 22621333
- HAS2 (hyaluronan synthase 2): ExTRI2; PMID 22621333
